neo-lambda-carrahexaose (cpd23887) in ModelSEED biochemistry

formula C36H53O58S9, charge -9, mass 1710.0; SMILES O=S(=O)([O-])OC[C@H]1O[C@H](O[C@H]2[C@@H](O)[C@@H](CO)O[C@@H](O[C@@H]3[C@H](O)[C@@H](OS(=O)(=O)[O-])[C@@H](O[C@H]4[C@@H](O)[C@@H](CO)O[C@@H](O[C@@H]5[C@H](O)[C@@H](OS(=O)(=O)[O-])[C@@H](O[C@H]6[C@@H](O)[C@@H](CO)O[C@@H](O)[C@@H]6OS(=O)(=O)[O-])O[C@@H]5COS(=O)(=O)[O-])[C@@H]4OS(=O)(=O)[O-])O[C@@H]3COS(=O)(=O)[O-])[C@@H]2OS(=O)(=O)[O-])[C@H](OS(=O)(=O)[O-])[C@@H](O)[C@H]1O; InChIKey XCAVJOBVNSMNME-HOQVOYLOSA-E

MetaCyc CPD-13452

Formed in:
- H2O + Lambda-Carrageenan <=> neo-lambda-carratetraose + neo-lambda-carrahexaose (rxn17940, EC 3.2.1.162)
- H2O [inside] + ATP [inside] + neo-lambda-carrahexaose [outside] => ADP [inside] + Phosphate [inside] + H+ [inside] + neo-lambda-carrahexaose [inside] (rxn18541, EC 3.6.3.18)
Consumed in:
- H2O + neo-lambda-carrahexaose <=> neo-lambda-carratetraose + neo-lambda-carrabiose (rxn22896, EC 3.2.1.162)